# Dexbrompheniramine H1-Antihistamine Blood Vessel Constriction Action Pathway (SMP0174981)

Organism: Homo sapiens
Category: Metabolite Pathway / Drug Action

## Description
Dexbrompheniramine is a first-generation ethanolamine H1-antihistamine. H1-antihistamines interfere with the agonist action of histamine at the H1 receptor and are administered to attenuate inflammatory process in order to treat conditions such as allergic rhinitis, allergic conjunctivitis, and urticaria. H1-antihistamines act on H1 receptors in T-cells to inhibit the immune response, in blood vessels to constrict dilated blood vessels, and in smooth muscles of lungs and intestines to relax those muscles. Allergies causes blood vessel dilation which causes swelling (edema) and fluid leakage. Dexbrompheniramine inhibits the H1 histamine receptor on blood vessel endothelial cells. This normally activates the Gq signalling cascade which activates phospholipase C which catalyzes the production of Inositol 1,4,5-trisphosphate (IP3) and Diacylglycerol (DAG). Because of the inhibition, IP3 doesn't activate the release of calcium from the sarcoplasmic reticulum, and DAG doesn't activate the release of calcium into the cytosol of the endothelial cell. This causes a low concentration of calcium in the cytosol, and it, therefore, cannot bind to calmodulin. Calcium bound calmodulin is required for the activation of the calmodulin-binding domain of nitric oxide synthase. The inhibition of nitric oxide synthesis prevents the activation of myosin light chain phosphatase. This causes an accumulation of myosin light chain-phosphate which causes the muscle to contract and the blood vessel to constrict, decreasing the swelling and fluid leakage from the blood vessels caused by allergens.

## Proteins
Protein kinase C alpha type (PRKCA, P17252); Histamine H1 receptor (HRH1, P35367); Nitric oxide synthase, endothelial (NOS3, P29474); Voltage-dependent P/Q-type calcium channel subunit alpha-1A (CACNA1A, O00555); Voltage-dependent L-type calcium channel subunit beta-1 (CACNB1, Q02641); Voltage-dependent calcium channel subunit alpha-2/delta-2 (CACNA2D2, Q9NY47); Inositol 1,4,5-trisphosphate receptor type 1 (ITPR1, Q14643); Myosin light chain 3 (MYL3, P08590); Calmodulin-1 (CALM1, P0DP23); Myosin light chain kinase, smooth muscle (MYLK, Q15746); Phospholipase; Calmodulin

## Genes in the diagram
GNAQ, PLCB1, PPP1CB

## Compounds and other labels in the diagram
Activation; Calcium; Citrulline; Dexbrompheniramine; diacylglycerol; FAD; Flavin Mononucleotide; Histamine; Hydrogen Ion; Inhibition; Inositol 1,4,5-trisphosphate; L-Arginine; Magnesium; Manganese; NADP; NADPH; Nitric oxide; Oxygen; Phosphatidylinositol 4,5-bisphosphate; Protein; Tetrahydrobiopterin; Water

## References
PMID 22035879, PMID 7913608, PMID 2174351, PMID 26499181, PMID 11752352, PMID 2890562, PMID 6701456, PMID 1678430, PMID 4074605, PMID 6449094, PMID 6385987, PMID 7925473, PMID 12508121, PMID 3417683, PMID 3357795, PMID 2789520, PMID 11118617